Organism: Escherichia coli K-12 MG1655
EC: 6.3.2.-
General function: translation
Specific function: Is an L-glutamate ligase that catalyzes the ATP-dependent post-translational addition of glutamate residues to the C-terminus of ribosomal protein S6 (RpsF). Is also able to catalyze the synthesis of poly-alpha-glutamate in vitro, via ATP hydrolysis from unprotected glutamate as substrate. The number of glutamate residues added to either RpsF or to poly-alpha-glutamate changes with pH.

Gene Ontology
Function: ATP binding; C-terminal protein amino acid modification; identical protein binding; magnesium ion binding; manganese ion binding; ribosomal S6-glutamic acid ligase activity; SOS response; translation

Protein: Ribosomal protein S6--L-glutamate ligase (rimK, b0852, UniProt P0C0U4)